RHEA:80619: 4-chlorophenol + NADH + O2 + H(+) = 4-chlorocatechol + NAD(+) + H2O

Left side:
- 4-chlorophenol: CHEBI:28078; formula C6H5ClO, charge 0; SMILES Oc1ccc(Cl)cc1
- NADH [NADH(2−)]: CHEBI:57945; formula C21H27N7O14P2, charge -2; SMILES NC(=O)C1=CN([C@@H]2O[C@H](COP(=O)([O-])OP(=O)([O-])OC[C@H]3O[C@@H](n4cnc5c(N)ncnc54)[C@H](O)[C@@H]3O)[C@@H](O)[C@H]2O)C=CC1
- O2 [dioxygen]: CHEBI:15379; formula O2, charge 0; SMILES O=O
- H(+) [hydron]: CHEBI:15378; formula H, charge 1; SMILES [H+]
Right side:
- 4-chlorocatechol: CHEBI:27772; formula C6H5ClO2, charge 0; SMILES Oc1ccc(Cl)cc1O
- NAD(+) [NAD(1−)]: CHEBI:57540; formula C21H26N7O14P2, charge -1; SMILES NC(=O)c1ccc[n+]([C@@H]2O[C@H](COP(=O)([O-])OP(=O)([O-])OC[C@H]3O[C@@H](n4cnc5c(N)ncnc54)[C@H](O)[C@@H]3O)[C@@H](O)[C@H]2O)c1
- H2O [water]: CHEBI:15377; formula H2O, charge 0; SMILES O
Reaction SMILES (left to right): OC1=CC=C(Cl)C=C1.NC(=O)C1=CN([C@@H]2O[C@H](COP(=O)([O-])OP(=O)([O-])OC[C@H]3O[C@@H](N4C=NC5=C4N=CN=C5N)[C@H](O)[C@@H]3O)[C@@H](O)[C@H]2O)C=CC1.O=O.[H+]>>OC1=CC=C(Cl)C=C1O.NC(=O)C1=CC=C[N+]([C@@H]2O[C@H](COP(=O)([O-])OP(=O)([O-])OC[C@H]3O[C@@H](N4C=NC5=C4N=CN=C5N)[C@H](O)[C@@H]3O)[C@@H](O)[C@H]2O)=C1.[H]O[H]
Status: approved, chemically balanced.

Literature: PMID:16597983
